Organism: Arabidopsis thaliana
Source: AGRIS AtRegNet

Activated targets (1):
- INO (AT1G23420), Plant-specific transcription factor YABBY family protein: direct, Meister et al. 2004, PMID 14731261

Regulon: BPC4 regulon
Regulator gene: AT2G21240, basic pentacysteine 4
